Active site of PurD
Structural Biology of the Purine Biosynthetic Pathway. Yang Zhang, et al. Cell Mol Life Sci. ;65(23):3699-3724. PMC2596281, F6

Active site of PurD. Schematic diagram of the active site residues and ligands, AMP and glycine. Dashed lines represent hydrogen bonds.
